Reaction: NAD+ + Butyryl-[acp] <-> NADH + H+ + But-2-enoyl-[acyl-carrier protein] (SABIO-RK)

Escherichia coli: enoyl-[acyl-carrier-protein] reductase (NADH) (EC 1.3.1.9).
  - NADH + H+ + But-2-enoyl-[acyl-carrier protein] => Butyryl-[acp] + NAD+; rate law Noncompetitive inhibition; recombinant; pH 7.5, 30 °C; concentration(unknown compound) 0.001 mg/ml, concentration(But-2-enoyl-[acyl-carrier protein]) 3.7e-06 to 3.7e-05 M, concentration(6-Methyl-2-(propylsulfonyl)thieno[3,2-d][1,2,3]diazaborinin-1(2H)-ol) 0.00015 to 0.00052 M, concentration(NADH) 0.0001 M, Ki(6-Methyl-2-(propylsulfonyl)thieno[3,2-d][1,2,3]diazaborinin-1(2H)-ol) 0.0002 M
Escherichia coli: enoyl-[acyl-carrier-protein] reductase (NADH) (EC 1.3.1.9), fabI (P0AEK4). Source: Indole naphthyridinones as inhibitors of bacterial enoyl-ACP reductases FabI and FabK (PMID 12699381).
  - But-2-enoyl-[acyl-carrier protein] + H+ + NADH => Butyryl-[acp] + NAD+; inhibited by (E)-N-Methyl-N-(1-methyl-1H-indol-3-ylmethyl)-3-(7-oxo-5,6,7,8-tetrahydro-1,8-naphthyridin-3-yl)acrylamide; concentration((E)-N-Methyl-N-(1-methyl-1H-indol-3-ylmethyl)-3-(7- oxo-5,6,7,8-tetrahydro-1,8-naphthyridin-3-yl)acrylamide) 1e-08 to 1e-05 M, IC50((E)-N-Methyl-N-(1-methyl-1H-indol-3-ylmethyl)-3-(7- oxo-5,6,7,8-tetrahydro-1,8-naphthyridin-3-yl)acrylamide) 7e-08 M, concentration(But-2-enoyl-[acyl-carrier protein]) 2.5e-05 M, concentration(NADH) 5e-05 M
  - NADH + H+ + But-2-enoyl-[acyl-carrier protein] => Butyryl-[acp] + NAD+; inhibited by (E)-N-(1,2-Dimethyl-1H-indol-3-ylmethyl)-N-methyl-3-(7-oxo-5,6,7,8-tetrahydro-1,8-naphthyridin-3-yl)acrylamide; concentration(NADH) 5e-05 M, concentration((E)-N-(1,2-Dimethyl-1H-indol-3-ylmethyl)-N-methyl- 3-(7-oxo-5,6,7,8-tetrahydro-1,8-naphthyridin-3-yl)acrylamide) 1e-08 to 1e-05 M, IC50((E)-N-(1,2-Dimethyl-1H-indol-3-ylmethyl)-N-methyl- 3-(7-oxo-5,6,7,8-tetrahydro-1,8-naphthyridin-3-yl)acrylamide) 3e-08 ± 5e-09 M, concentration(But-2-enoyl-[acyl-carrier protein]) 2.5e-05 M
  - H+ + But-2-enoyl-[acyl-carrier protein] + NADH => NAD+ + Butyryl-[acp]; inhibited by Triclosan; concentration(Triclosan) 1e-08 to 1e-05 M, concentration(But-2-enoyl-[acyl-carrier protein]) 2.5e-05 M, IC50(Triclosan) 4.3e-07 ± 4e-07 M, concentration(NADH) 5e-05 M
Escherichia coli: enoyl-[acyl-carrier-protein] reductase (NADH) (EC 1.3.1.9), fabI (P0AEK4). Source: Protein EnvM is the NADH-dependent enoyl-ACP reductase (FabI) of Escherichia coli (PMID 8119879).
  - But-2-enoyl-[acyl-carrier protein] + H+ + NADH => Butyryl-[acp] + NAD+; rate law Michaelis-Menten; recombinant; pH 7.5, 30 °C; concentration(But-2-enoyl-[acyl-carrier protein]) 3.7e-06 to 3.7e-05 M, concentration(unknown compound) 0.001 mg/ml, kcat 4.02 s^-1, Km(But-2-enoyl-[acyl-carrier protein]) 2.2e-05 M, concentration(NADH) 0.0001 M
Haemophilus influenzae: enoyl-[acyl-carrier-protein] reductase (NADH) (EC 1.3.1.9), fabI (P44432). Source: Discovery of aminopyridine-based inhibitors of bacterial enoyl-ACP reductase (FabI) (PMID 12109908).
  - But-2-enoyl-[acyl-carrier protein] + H+ + NADH => NAD+ + Butyryl-[acp]; inhibited by (2R)-2-[(Carbomethoxy)methyl]-N,4-dimethyl-N-(1-methyl-1H-indol-2-ylmethyl)-3-oxo-2,3,4,5-tetrahydro-1H-1,4-benzodiazepine-7-carboxamide
  - NADH + But-2-enoyl-[acyl-carrier protein] + H+ => Butyryl-[acp] + NAD+; inhibited by (2S)-2-[(Carbomethoxy)methyl]-N,4-dimethyl-N-(1-methyl-1H-indol-2-ylmethyl)-3-oxo-2,3,4,5-tetrahydro-1H-1,4-benzodiazepine-7-carboxamide
  - NADH + But-2-enoyl-[acyl-carrier protein] + H+ => Butyryl-[acp] + NAD+; inhibited by 3-[(N-Acetyl-N-methylamino)methyl]-4-amino-N-methyl-N-(1-methyl-1H-indol-2-ylmethyl)benzamide
  - NADH + H+ + But-2-enoyl-[acyl-carrier protein] => NAD+ + Butyryl-[acp]; inhibited by 3-[(N-Acetyl-N-methylamino)methyl]-N-methyl-N-(1-methyl-1H-indol-2-ylmethyl)benzamide
  - But-2-enoyl-[acyl-carrier protein] + H+ + NADH => NAD+ + Butyryl-[acp]; inhibited by 4-Amino-N-methyl-N-(1-methyl-1H-indol-2-ylmethyl)-benzamide
  - NADH + But-2-enoyl-[acyl-carrier protein] + H+ => Butyryl-[acp] + NAD+; inhibited by 3-(6-Aminopyridin-3-yl)-N-methyl-N-[(1-methyl-1H-indol-2-yl)methyl]acrylamide
  - H+ + But-2-enoyl-[acyl-carrier protein] + NADH => Butyryl-[acp] + NAD+; inhibited by (E)-3-(2-Aminopyrimidin-5-yl)-N-methyl-N-(1-methyl-1H-indol-2-ylmethyl)acrylamide
  - NADH + But-2-enoyl-[acyl-carrier protein] + H+ => NAD+ + Butyryl-[acp]; inhibited by 3-(6-Aminopyridin-3-yl)-N-methyl-N-[(1-methyl-1H-indol-2-yl)methyl]propionamide
  - NADH + H+ + But-2-enoyl-[acyl-carrier protein] => Butyryl-[acp] + NAD+; inhibited by 6-Amino-N-methyl-N-(1-methyl-1H-indol-2-yl)nicotinamide
  - H+ + NADH + But-2-enoyl-[acyl-carrier protein] => NAD+ + Butyryl-[acp]; inhibited by (E)-3-(4-Aminophenyl)-N-methyl-N-(1-methyl-1H-indol-2-ylmethyl)acrylamide
  - NADH + But-2-enoyl-[acyl-carrier protein] + H+ => NAD+ + Butyryl-[acp]; inhibited by (E)-N-Methyl-N-(1-methyl-1H-indol-2-ylmethyl)-3-(pyridin-3-yl)acrylamide
  - NADH + H+ + But-2-enoyl-[acyl-carrier protein] => Butyryl-[acp] + NAD+; inhibited by 2-[(Carbomethoxy)methyl]-N,4-dimethyl-N-(1-methyl-1H-indol-2-ylmethyl)-3-oxo-2,3,4,5-tetrahydro-1H-1,4-benzodiazepine-7-carboxamide
Haemophilus influenzae: enoyl-[acyl-carrier-protein] reductase (NADH) (EC 1.3.1.9), fabI (P44432). Source: Indole naphthyridinones as inhibitors of bacterial enoyl-ACP reductases FabI and FabK (PMID 12699381).
  - NADH + H+ + But-2-enoyl-[acyl-carrier protein] => NAD+ + Butyryl-[acp]; inhibited by (E)-N-Methyl-N-[(1-methyl-1H-indol-2-ylmethyl)]-3-(5,6,7,8-tetrahydro-1,8-naphthyridin-3-yl)acrylamide
  - H+ + But-2-enoyl-[acyl-carrier protein] + NADH => Butyryl-[acp] + NAD+; inhibited by (2E)-3-(6-Acetamidopyridin-3-yl)-N-methyl-N-[(1-methyl-1H-indol-2-yl)methyl]prop-2-enamide
  - NADH + H+ + But-2-enoyl-[acyl-carrier protein] => NAD+ + Butyryl-[acp]; inhibited by (E)-3-(6-Acetylamino-5-methylpyridin-3-yl)-N-methylN-(1-methyl-1H-indol-2-ylmethyl)acrylamide
  - But-2-enoyl-[acyl-carrier protein] + NADH + H+ => Butyryl-[acp] + NAD+; inhibited by (E)-N-Methyl-N-(1-methyl-1H-indol-2-ylmethyl)-3-(7-oxo-5,6,7,8-tetrahydro-1,8-naphthyridin-3-yl)acrylamide
  - But-2-enoyl-[acyl-carrier protein] + H+ + NADH => Butyryl-[acp] + NAD+; inhibited by (E)-N-Methyl-N-(1-methyl-1H-indol-3-ylmethyl)-3-(7-oxo-5,6,7,8-tetrahydro-1,8-naphthyridin-3-yl)acrylamide
  - H+ + NADH + But-2-enoyl-[acyl-carrier protein] => Butyryl-[acp] + NAD+; inhibited by (E)-N-Methyl-N-(2-methyl-1H-indol-3-ylmethyl)-3-(7-oxo-5,6,7,8-tetrahydro-1,8-naphthyridin-3-yl)acrylamide
  - NADH + But-2-enoyl-[acyl-carrier protein] + H+ => NAD+ + Butyryl-[acp]; inhibited by (E)-N-(1,2-Dimethyl-1H-indol-3-ylmethyl)-N-methyl-3-(7-oxo-5,6,7,8-tetrahydro-1,8-naphthyridin-3-yl)acrylamide
Spinacia oleracea: enoyl-[acyl-carrier-protein] reductase (NADH) (EC 1.3.1.9). Source: Purification and characterizations of beta-Ketoacyl-[acyl-carrier-protein] reductase, beta-hydroxyacyl-[acyl-carrier-protein] dehydrase, and enoyl-[acyl-carrier-protein] reductase from Spinacia oleracea leaves (PMID 6756317).
  - H+ + But-2-enoyl-[acyl-carrier protein] + NADH => NAD+ + Butyryl-[acp]; tissue leaf; 25 °C; concentration(unknown compound) 0.00025 mg/ml, Km(But-2-enoyl-[acyl-carrier protein]) 1.5e-06 M, Vmax 0.0005467 mol s^-1 g^-1, concentration(NADH) 0.0002 M, concentration(But-2-enoyl-[acyl-carrier protein]) 0 to 1.5e-05 M
  - H+ + But-2-enoyl-[acyl-carrier protein] + NADH => NAD+ + Butyryl-[acp]; tissue leaf; 25 °C; concentration(NADH) 0 to 5e-05 M, concentration(But-2-enoyl-[acyl-carrier protein]) 3e-05 M, Km(NADH) 1.1e-05 M, concentration(unknown compound) 0.00025 mg/ml
Streptococcus pneumoniae: enoyl-[acyl-carrier-protein] reductase (NADH) (EC 1.3.1.9), fabK (Q9FBC5). Source: Indole naphthyridinones as inhibitors of bacterial enoyl-ACP reductases FabI and FabK (PMID 12699381).
  - NADH + But-2-enoyl-[acyl-carrier protein] + H+ => NAD+ + Butyryl-[acp]; inhibited by (E)-N-Methyl-N-(2-methyl-1H-indol-3-ylmethyl)-3-(7-oxo-5,6,7,8-tetrahydro-1,8-naphthyridin-3-yl)acrylamide
  - But-2-enoyl-[acyl-carrier protein] + H+ + NADH => Butyryl-[acp] + NAD+; inhibited by (E)-N-(1,2-Dimethyl-1H-indol-3-ylmethyl)-N-methyl-3-(7-oxo-5,6,7,8-tetrahydro-1,8-naphthyridin-3-yl)acrylamide
  - H+ + NADH + But-2-enoyl-[acyl-carrier protein] => Butyryl-[acp] + NAD+; inhibited by (E)-N-Methyl-3-(7-oxo-5,6,7,8-tetrahydro-1,8-naphthyridin-3-yl)-N-(1,2,7-trimethyl-1H-indol-3-ylmethyl)acrylamide
  - But-2-enoyl-[acyl-carrier protein] + H+ + NADH => Butyryl-[acp] + NAD+; inhibited by Triclosan
Vibrio cholerae: enoyl-[acyl-carrier-protein] reductase (NADH) (EC 1.3.1.9), fabV (Q9KRA3). Source: Vibrio cholerae FabV defines a new class of enoyl-acyl carrier protein reductase (PMID 18032386).
  - H+ + NADH + But-2-enoyl-[acyl-carrier protein] => NAD+ + Butyryl-[acp]; recombinant; 37 °C; concentration(But-2-enoyl-[acyl-carrier protein]) 8e-05 M, concentration(unknown compound) 2.5e-08 M, Km(NADH) 5.2e-05 ± 1.4e-05 M
  - But-2-enoyl-[acyl-carrier protein] + H+ + NADH => NAD+ + Butyryl-[acp]; recombinant; 37 °C; Km(But-2-enoyl-[acyl-carrier protein]) 0.000195 ± 5.7e-05 M, concentration(NADH) 0.00015 M, kcat/Km(But-2-enoyl-[acyl-carrier protein]) 4.1e+07 M^-1 s^-1, concentration(unknown compound) 2.61e-12 M
  - H+ + NADH + But-2-enoyl-[acyl-carrier protein] => NAD+ + Butyryl-[acp]; recombinant; 37 °C; concentration(unknown compound) 2.61e-12 M, Km(NADH) 5.3e-05 ± 1.7e-05 M, concentration(But-2-enoyl-[acyl-carrier protein]) 8e-05 M